IGO1 (SGD:S000005101)
Organism: Saccharomyces cerevisiae S288C
Type: Gene Ontology causal activity model

Annotated activities:
- IGO1 acts in positive regulation of mitotic cell cycle phase transition (part of cellular response to heat) [PMID 23861665]
- IGO1 acts in mRNA stabilization [PMID 20471941]
- IGO1 acts in positive regulation of G1 to G0 transition [PMID 23273919]
- IGO1 acts in negative regulation of nuclear-transcribed mRNA catabolic process, deadenylation-dependent decay [PMID 20471941]
- IGO1 has protein serine/threonine phosphatase inhibitor activity; input CDC55; input protein phosphatase type 2A complex [PMID 23273919]
- IGO1 has protein serine/threonine phosphatase inhibitor activity; input protein phosphatase type 2A complex [PMID 23861665]
Other statements:
- IGO1 (located in P-body) [PMID 20471941]
- IGO1 (located in cytoplasm) [PMID 14562095]
- IGO1 (located in nucleus) [PMID 20471941]